RPS7B (SGD:S000005040)
Organism: Saccharomyces cerevisiae S288C
Type: Gene Ontology causal activity model

Annotated activities:
- RPS7B acts in ribosome biogenesis [genetic interaction: PMID 16246728]
- RPS7B acts in cytoplasmic translation [author statement without traceable support: PMID 9559554]
- RPS7B has structural constituent of ribosome [author statement without traceable support: PMID 9559554]
Other statements:
- RPS7B (part of cytosolic small ribosomal subunit) [author statement without traceable support: PMID 9559554]
- RPS7B (part of small-subunit processome) [direct assay: PMID 15590835]